Dok1 (MGI:MGI:893587)
Organism: Mus musculus
Type: Gene Ontology causal activity model

Annotated activities:
- Dok1 acts causally upstream of or within intracellular signal transduction [PMID 10585470]
- Dok1 acts causally upstream of or within cell surface receptor protein tyrosine kinase signaling pathway [PMID 10585470]
- Dok1 acts causally upstream of or within negative regulation of MAPK cascade [PMID 11470823]
- Dok1 acts causally upstream of or within Ras protein signal transduction [PMID 9008161]
- Dok1 acts causally upstream of or within macrophage colony-stimulating factor signaling pathway [PMID 10585470]
- Dok1 has protein binding; input Csf1r [PMID 10585470]